Purine Biosynthesis (Guanine) in Methanothermobacter marburgensis str. Marburg
Subsystem of Casini2022 - Methanothermobacter marburgensis Marburg (BioModels MODEL2211290003), a genome-scale metabolic model of Methanothermobacter marburgensis str. Marburg. It holds 8 reactions and 8 genes.

reaction | equation | compartment | EC | gene rule | PMID
IMPD: guaB: IMP dehydrogenase | H2O + 5'-IMP, ribosylhypoxanthine monophosphate, inosinate, inosine monophosphate + NAD+ ⇌ Intracellular proton, H+_c + NADH + XMP, Xanthosine 5'-phosphate | cytosol | 1.1.1.205 | ISG34_02945 | -
GUAPRT: hpt: Guanine phosphoribosyltransferase | Guanine, 2-Amino-6-hydroxypurine + 5-Phospho-alpha-D-ribose 1-diphosphate ⇌ Guanosine 5'-monophosphate + Diphosphate + Intracellular proton, H+_c | cytosol | 2.4.2.8 | ISG34_08420 | -
NTD9: SurE: 5'-nucleotidase (GMP) | Guanosine 5'-monophosphate + H2O ⇌ Guanosine + Phosphate | cytosol | 3.1.3.5 | ISG34_00110 | -
GSNK: Guanosine kinase | ATP + Guanosine → ADP + Guanosine 5'-monophosphate + Intracellular proton, H+_c | cytosol | 2.7.1.73 | ISG34_00635 | -
GK1: Guanylate kinase (GMP:ATP) | ATP + Guanosine 5'-monophosphate + Intracellular proton, H+_c → ADP + Guanosine 5'-diphosphate | cytosol | 2.7.4.8 | ISG34_05345 | -
GMPS2: guaAA: GMP synthase [glutamine-hydrolyzing] subunit A | ATP + L-Glutamine + H2O + XMP, Xanthosine 5'-phosphate → AMP + L-Glutamate + Guanosine 5'-monophosphate + 3 Intracellular proton, H+_c + Diphosphate | cytosol | 6.3.5.2 | ISG34_05415 and ISG34_05420 | -
NTP3: Nucleoside-triphosphatase (GTP) | Guanosine 5'-triphosphate + H2O → Guanosine 5'-diphosphate + Intracellular proton, H+_c + Phosphate | cytosol | 3.6.1.15 | ISG34_07205 | -
NTP4: Nucleoside-triphosphatase (dGTP) | dGTP, 2'-Deoxyguanosine 5'-triphosphate, Deoxyguanosine 5'-triphosphate, Deoxyguanosine triphosphate + H2O → dGDP, 2'-Deoxyguanosine 5'-diphosphate + Intracellular proton, H+_c + Phosphate | cytosol | 3.6.1.15 | ISG34_07205 | -